MNXR119540: reaction in the MetaNetX namespace

Reaction: cyclo(L-phenylalanyl-L-seryl) (MNXM148173) + 2 H(+) (MNXM1) + 2 ADP (MNXM40333) + 2 phosphate (MNXM9) = 2 ATP (MNXM3) + L-serine (MNXM737787) + L-phenylalanine (MNXM741664)
Mass and charge balanced.
Compounds:
- cyclo(L-phenylalanyl-L-seryl) (MNXM148173; metacycM:CPD-17043), C12H14N2O3, charge 0, SMILES O=C1N[C@@H](CC2=CC=CC=C2)C(=O)N[C@H]1CO
- H(+) (MNXM1; mnx:PROTON), H, charge 1, SMILES [H+]
- ADP (MNXM40333; chebi:456216), C10H12N5O10P2, charge -3, SMILES NC1=NC=NC2=C1N=CN2[C@@H]1O[C@H](COP(=O)([O-])OP(=O)([O-])[O-])[C@@H](O)[C@H]1O
- phosphate (MNXM9; chebi:43474), HO4P, charge -2, SMILES [H]OP(=O)([O-])[O-]
- ATP (MNXM3; chebi:30616), C10H12N5O13P3, charge -4, SMILES NC1=NC=NC2=C1N=CN2[C@@H]1O[C@H](COP(=O)([O-])OP(=O)([O-])OP(=O)([O-])[O-])[C@@H](O)[C@H]1O
- L-serine (MNXM737787; chebi:33384), C3H7NO3, charge 0, SMILES [NH3+][C@@H](CO)C(=O)[O-]
- L-phenylalanine (MNXM741664; chebi:58095), C9H11NO2, charge 0, SMILES [NH3+][C@@H](CC1=CC=CC=C1)C(=O)[O-]
EC numbers: 6.3.2

The same reaction in each source database:
- MetaCyc RXN-15678: L-phenylalanine + L-serine + 2 ATP => cyclo(L-phenylalanyl-L-seryl) + 2 ADP + 2 phosphate + 2 H+
- ModelSEED rxn41159: 2 ATP + L-Serine + L-Phenylalanine = 2 ADP + 2 Phosphate + 2 H+ + 3-benzyl-6-(hydroxymethyl)-DKP
